Fulvestrant
Poeciliopsis lucida, Comparative Toxicogenomics Database, MeSH D000077267

Fulvestrant results in increased expression of mRNA:
- CYP1A (PMID 23064032)
